PSY4 (SGD:S000000142)
Organism: Saccharomyces cerevisiae S288C
Type: Gene Ontology causal activity model

Annotated activities:
- PSY4 acts in negative regulation of mitotic DNA damage checkpoint [mutant phenotype: PMID 16299494]
- PSY4 has protein phosphatase regulator activity [mutant phenotype: PMID 16857015]
Other statements:
- PSY4 (located in cytoplasm) [direct assay: PMID 19520826]
- PSY4 (located in nucleus) [high throughput direct assay: PMID 14562095]
- PSY4 (part of protein phosphatase 4 complex) [direct assay: PMID 16299494]